Causal activity model. Organism: Schizosaccharomyces pombe.

1. protein serine/threonine kinase activity, enabled by tel1 [direct assay, mutant phenotype: PMID 14585996, PMID 15155581]
   input: rad9
   occurs in: nucleus [GO_REF:0000033]
   part of: mitotic DNA damage checkpoint signaling [PMID 15226425]
   directly positively regulates (+) step 10 (checkpoint clamp complex signaling adaptor activity) [direct assay, mutant phenotype: PMID 14585996, PMID 15155581]

2. signaling adaptor activity, enabled by mrc1 [genetic interaction: PMID 15173168]
   occurs in: nucleus [PMID 11715017]
   part of: mitotic G2 DNA damage checkpoint signaling [GO_REF:0000033]
   is constitutively upstream of step 3 (rad26 protein binding) [genetic interaction: PMID 15173168]

3. protein binding, enabled by rad26 [physical interaction: PMID 10559981]
   occurs in: nucleus [PMID 12697061, PMID 8846774]
   part of: DNA damage checkpoint signaling [GO_REF:0000002]
   directly positively regulates (+) step 8 (rad3 protein serine/threonine kinase activity) [physical interaction: PMID 10559981]; step 4 (rad3 histone H2A kinase activity) [physical interaction: PMID 10559981]

4. histone H2A kinase activity, enabled by rad3 [experimental: PMID 15226425]
   occurs in: nuclear chromosome [PMID 8843195]
   part of: mitotic G2 DNA damage checkpoint signaling [PMID 1594599]
   directly positively regulates (+) step 6 (hta1 chromatin-protein adaptor activity) [experimental: PMID 15226425]; step 5 (hta2 chromatin-protein adaptor activity) [experimental: PMID 15226425]

5. chromatin-protein adaptor activity, enabled by hta2 [mutant phenotype: PMID 20679485]
   part of: mitotic DNA damage checkpoint signaling [PMID 15226425]
   directly positively regulates (+) step 7 (crb2 chromatin-protein adaptor activity) [mutant phenotype: PMID 20679485]

6. chromatin-protein adaptor activity, enabled by hta1 [mutant phenotype: PMID 20679485]
   occurs in: nucleus
   part of: mitotic DNA damage checkpoint signaling [PMID 15226425]
   directly positively regulates (+) step 7 (crb2 chromatin-protein adaptor activity) [mutant phenotype: PMID 20679485]

7. chromatin-protein adaptor activity, enabled by crb2 [physical interaction: PMID 22792081]
   occurs in: site of double-strand break [PMID 20679485, PMID 23628481]
   part of: mitotic G2 DNA damage checkpoint signaling [PMID 20679485, PMID 22792081, PMID 9153313]
   indirectly positively regulates (+) step 12 (chk1 protein serine/threonine kinase activity) [physical interaction: PMID 22792081]

8. protein serine/threonine kinase activity, enabled by rad3 [mutant phenotype: PMID 15155581]
   input: rad9
   part of: mitotic DNA damage checkpoint signaling [PMID 15226425]
   directly positively regulates (+) step 12 (chk1 protein serine/threonine kinase activity) [mutant phenotype: PMID 15155581]; step 10 (checkpoint clamp complex signaling adaptor activity) [mutant phenotype: PMID 15155581]

9. DNA clamp loader activity, enabled by rad17 [evidence, sequence orthology: GO_REF:0000002, GO_REF:0000024]
   occurs in: site of double-strand break [GO_REF:0000033]
   part of: mitotic G2 DNA damage checkpoint signaling [PMID 8019001, PMID 8846774]
   is constitutively upstream of step 10 (checkpoint clamp complex signaling adaptor activity) [evidence, sequence orthology: GO_REF:0000002, GO_REF:0000024]

10. signaling adaptor activity, enabled by checkpoint clamp complex (made of hus1, rad1, rad9)
   occurs in: site of double-strand break
   part of: mitotic G2 DNA damage checkpoint signaling
   directly positively regulates (+) step 11 (rad4 signaling adaptor activity)

11. signaling adaptor activity, enabled by rad4 [genetic interaction: PMID 24663817]
   occurs in: site of double-strand break
   part of: mitotic DNA damage checkpoint signaling [PMID 24074952]
   directly positively regulates (+) step 12 (chk1 protein serine/threonine kinase activity) [genetic interaction: PMID 24663817]

12. protein serine/threonine kinase activity, enabled by chk1
   occurs in: nucleus [PMID 11553781]
   part of: mitotic G2 DNA damage checkpoint signaling [PMID 11553781, PMID 22792081, PMID 8497322, PMID 9034337, PMID 9042863]
   directly negatively regulates (-) step 15 (cdc25 protein tyrosine phosphatase activity) [direct assay: PMID 9774107]
   directly positively regulates (+) step 13 (wee1 protein serine/threonine kinase activity) [direct assay: PMID 9774107]

13. protein serine/threonine kinase activity, enabled by wee1 [direct assay: PMID 1372994, PMID 7681363, PMID 8256510, PMID 9034337]
   occurs in: nucleus [PMID 19474789]
   part of: mitotic DNA damage checkpoint signaling [PMID 12186947]

14. protein sequestering activity, enabled by rad24 [physical interaction: PMID 10523629]
   occurs in: cytoplasm [PMID 16085489, PMID 24478458]
   part of: mitotic G2 DNA damage checkpoint signaling [PMID 10523629, PMID 8036497]
   directly negatively regulates (-) step 15 (cdc25 protein tyrosine phosphatase activity) [physical interaction: PMID 10523629]

15. protein tyrosine phosphatase activity, enabled by cdc25 [direct assay, mutant phenotype: PMID 1464318, PMID 1703321, PMID 1756737, PMID 1819507, PMID 9042863]
   occurs in: nucleus [PMID 1500423, PMID 15629716]
   part of: mitotic G2 DNA damage checkpoint signaling [PMID 9278510]

Gene products: cdc25, chk1, crb2, hta1, hta2, hus1, mrc1, rad1, rad17, rad24, rad26, rad3, rad4, rad9, tel1, wee1

Model: mitotic DNA damage checkpoint signalling